Caption: Nicotinic acid and nicotinamide metabolic pathway. The color-coded genes, nadD and pncB, represent critical sites in the metabolic pathway
Paper: Integrative analysis of intestinal flora and untargeted metabolomics in attention-deficit/hyperactivity disorder. Jiamin Lu, et al. Front Microbiol. 2025;16(NA). PMC11817268, F6
Pathway figure: Nicotinic acid and nicotinamide metabolic pathway
